Pentachlorophenol Family: biotransformation pathway (enviPath, EAWAG-BBD)

Pentachlorophenol (PCP) is a chlorinated insecticide and fungicide. It is used primarily to protect timber from fungal rot and wood boring insects. PCP is significantly toxic to mammals, plants, and many microorganisms. Despite this, bacteria have been identified that are resistant to relatively high PCP concentrations and can metabolize it to carbon dioxide and chloride. Bacteria have been used successfully in PCP bioremediation. The Japanese Database for Environmental Fate of Chemicals has information on the rates and pathways of Biodegradation of Chlorophenols and Chlorobenzenes in Sediments. For a comprehensive treatment of microbial PCP metabolism, see K.A. McAllister, H. Lee & J.T. Trevors (1996) Biodegradation 7:1-40. 2,6-Dichlorohydroquinone 1,2-dioxygenase is an enzyme that catalyzes the oxidative cleavage of 2,6-dichlorohydroquinone. The site of cleavage was shown to occur between the 1 and 2 positions by [http://www.ncbi.nlm.nih.gov/pubmed/10600501|Xun et al. (1999)].